Source: MetaCyc pathway diagram

Processes:
1. H+ + erythromycin D + O2 + NADPH => erythromycin C + NADP+ + H2O
   catalysed by: EryK; MegK
2. SAM + erythromycin C => H+ + erythromycin A + SAH
   catalysed by: EryG
3. SAM + erythromycin D => SAH + erythromycin B + H+
   catalysed by: EryG
4. O2 + NADPH + erythromycin B + H+ => erythromycin A + NADP+ + H2O
   catalysed by: EryK

Pathway name: erythromycin A biosynthesis

Identifier: PWY-7108
